Organism: Homo sapiens

Components:
1. the complex Transmembrane tumor necrosis factor complex (CPX-8931), 1 copy
2. TRAF5 (TNF receptor-associated factor 5, UniProt O00463)
3. TNFRSF1A processed chain (Tumor necrosis factor receptor superfamily member 1A, UniProt P19438-PRO_0000034543), 3 copies
4. TRAF2 (TNF receptor-associated factor 2, UniProt Q12933)
5. BIRC3 (Baculoviral IAP repeat-containing protein 3, UniProt Q13489), 1 copy
6. RIPK1 (Receptor-interacting serine/threonine-protein kinase 1, UniProt Q13546), 3 copies
7. TRADD (Tumor necrosis factor receptor type 1-associated DEATH domain protein, UniProt Q15628), 6 copies

All protein subunits: BIRC3, RIPK1, TNF, TNFRSF1A, TRADD, TRAF2, TRAF5
Disease: TNR1A associated periodic syndrome (TRAPS) is a periodic fever syndrome, characterized by recurrent fever, arthralgia, myalgia and tender skin lesions lasting for 1 to 3 weeks, associated with skin, joint, ocular and serosal inflammation and complicated by secondary amyloidosis [MONDO:0007727].; High levels of TNF is associated with rheumatoid arthritis (RA) [EFO:0000685]: A chronic, systemic autoimmune disorder characterized by inflammation in the synovial membranes and articular surfaces. High levels of TNF in RA patients is thought to counteract T regulatory suppressive activity.
EC: 2.3.2.27
PDB structures: 1F3V
hu.MAP: huMAP3_08828.1, huMAP3_08046.1, huMAP3_05879.1
Evidence: biological system reconstruction evidence based on inference from background scientific knowledge used in manual assertion (ECO:0005547)
References: PMID 36380021, PMID 30755793, PMID 33495445, PMID 33324405, PMID 32671059, PMID 33495441, PMID 32518229

Complex: mTNF-TNR1A receptor-ligand core complex, BIRC3 variant
Complex Portal accession: CPX-25726
Also called: Cachectin ligand-receptor complex; TNF-alpha ligand-receptor-1 complex; Tumour necrosis factor ligand superfamily member 1 (TNF-a) receptor complex; TNFA-TNFR1 complex; TNFA-CD120a complex

A membrane-bound tumor necrosis factor-receptor signaling complex (Complex I) formed on the binding of the membrane-bound form of the pro-inflammatory cytokine, tumour necrosis factor (mTNF, CPX-8932). This activates the mitogen-activated protein kinase and nuclear factor-kappa-B (NF-kappa-B) signalling pathways, leading to proinflammatory gene expression and promoting cell survival. The Ripoptosome (CPX-1907, Complex II) originates from the dissociation of Complex I components from the receptor and promotes cell apoptosis. TNF, a key regulator of T regulatory cells, is mainly secreted by macrophages, T helper 1 and natural killer cells, while its receptor component TNFRSF1A is ubiquitously expressed on almost all human tissues. Intracellular signaling is triggered by ligand-bound receptors assembling into higher-order clusters. Soluble TNFA triggers more robust clustering of TNFR1 than membrane-bound ligand. TNFR1-mediated signaling is therefore generally caused by the activation due to sTNFA over mTNFA. TNFA-TNFRSF1A signalling complex formation is indirectly influenced by TNFA-TNFRSF1B activation and the cross-talk between the receptor complexes is central to cell-survival, proliferation or death.

Properties: TNFRSF1A and TNFRSF1B are expressed as pre-assembled trimers and share a similar structural arrangement with an N-terminal extracellular domain composed of four cysteine-rich domains and an alpha-helical transmembrane domain but differ in their cytoplasmic domain significantly, with only TNFRSF1A containing a death domain (DD). Assembly of complex I starts with the binding of RIPK1 and TNFR1-associated death domain protein (TRADD) to the cytosolic portion of the receptor, allowing the subsequent recruitment of TNFR-associated factor 2 (TRAF2) and of the ubiquitin ligases BIRC1 and BIRC2. BIRC1/2 conjugate with K63-, K11- and K48-linked polyubiquitin RIPK1, recruiting the LUBAC ubiquitin ligase complex (CPX-1877), which adds M1-linked linear polyubiquitin chains to RIPK1. K63-polyubiquitylated RIPK1 recruits TGFB-activated kinases RIPK1 and MAP3K7-binding protein 2 (TAB2) and TAB3 and TGFB-activated kinase 1 (TAK1), which activate the IkappaB kinase complex (CPX-3269) complex. The IKK complex then activates NF-kappa-B signalling.

Gene Ontology: plasma membrane (GO:0005886); extrinsic apoptotic signaling pathway via death domain receptors (GO:0008625); tumor necrosis factor-mediated signaling pathway (GO:0033209); inflammatory response (GO:0006954); intrinsic apoptotic signaling pathway in response to DNA damage (GO:0008630); tumor necrosis factor receptor superfamily complex (GO:0002947)